Organism: Homo sapiens
Source: UniProt keyword, keyword

Members (123):
- ABCA4, ABCC6, ADGRV1, AIPL1, ARL6, ARR3, BBS1, BBS10, BBS2, BBS4, BBS5, BBS7, BBS9, BEST1, BFSP2, CABP1, CABP2, CACNA1F, CDH23, CDH3, CHM, CLDN19, CLIC5, CLRN1, CNGA1, CNGA3, CNGB1, CNGB3, CNNM4, CPLX3, CPLX4, CRB2, CRX, CRYAA, CRYBB2, CRYGD, CYP4V2, DLL4, EYS, FAM161A, GNAT1, GNAT2, GPR179, GRK1, GRK7, GRM6, GUCA1A, GUCA1B, GUCY2D, GUCY2F
- HMCN1, HPS1, IRX5, KERA, LCTL, LRAT, LRIT1, LRIT3, MIP, MKKS, MYO3A, MYO3B, NDP, NR2E3, NRL, NYX, OPA1, OPA3, OPN1LW, OPN1MW, OPN1MW2, OPN1MW3, OPN1SW, OPN5, PCARE, PDC, PDCL, PDE6A, PDE6B, PDE6C, PDE6D, PDE6G, PDE6H, PPEF2, PPT1, PRCD, PRPH2, RAX2, RBP4, RCVRN, RD3, RDH12, RDH5, RDH8, RGR, RGS9, RGS9BP, RHO, RIMS1, RLBP1
- ROM1, RORB, RP1, RP1L1, RPE65, RPGR, RPGRIP1, RS1, SLC24A1, SLC45A2, SLITRK6, SPATA7, TACSTD2, TGFBI, TIMP3, TRPM1, TULP1, UNC119, USH2A, VSX1, VSX2, WDR36, ZNF513

Category: Vision